Ubiquinone biosynthesis in Herminiimonas arsenicoxydans

Class: Cofactor biosynthesis

Member: 3-demethoxyubiquinol 3-hydroxylase, gene coq7 (HEAR0238), UniProt A4G1T0, EC 1.14.99.60
  a 5-methoxy-2-methyl-3-(all-trans-polyprenyl)benzene-1,4-diol + AH2 + O2 = a 3-demethylubiquinol + A + H2O [RHEA:50908]
  Cofactors: Fe cation
  Location: Cell membrane; Peripheral membrane protein
  Function: Catalyzes the hydroxylation of 2-nonaprenyl-3-methyl-6-methoxy-1,4-benzoquinol during ubiquinone biosynthesis.
  Evidence for the pathway: by sequence model
Member: 4-hydroxybenzoate octaprenyltransferase, gene ubiA (HEAR0299), UniProt A4G1Y9, EC 2.5.1.39
  all-trans-octaprenyl diphosphate + 4-hydroxybenzoate = 4-hydroxy-3-(all-trans-octaprenyl)benzoate + diphosphate [RHEA:27782]
  Cofactors: Mg(2+)
  Location: Cell inner membrane; Multi-pass membrane protein
  Function: Catalyzes the prenylation of para-hydroxybenzoate (PHB) with an all-trans polyprenyl group. Mediates the second step in the final reaction sequence of ubiquinone-8 (UQ-8) biosynthesis, which is the condensation of the polyisoprenoid side chain with PHB, generating the first membrane-bound Q intermediate 3-octaprenyl-4-hydroxybenzoate.
  Evidence for the pathway: by sequence model
Member: 3-octaprenyl-4-hydroxybenzoate carboxy-lyase, gene ubiD (HEAR1041), UniProt A4G3Y4, EC 4.1.1.98
  a 4-hydroxy-3-(all-trans-polyprenyl)benzoate + H(+) = a 2-(all-trans-polyprenyl)phenol + CO2 [RHEA:41680]
  Cofactors: prenylated FMN, Mn(2+)
  Location: Cell membrane; Peripheral membrane protein
  Function: Catalyzes the decarboxylation of 3-octaprenyl-4-hydroxy benzoate to 2-octaprenylphenol, an intermediate step in ubiquinone biosynthesis.
  Evidence for the pathway: by sequence model
